A drug

Efficacy
  Intestinal regulator

This drug is Bifidobacterium.
KEGG drug D04346
Also called: Lac B (TN)

Classification
  Therapeutic category of drugs in Japan > 2  Agents affecting individual organs > 23  Digestive organ agents > 231  Antidiarrheals, intestinal regulators > 2316  Probiotics
  Classification of Japanese OTC drugs > Agents for digestive organs > 12 Intestinal regulators
  Risk category of Japanese OTC drugs > Third-class OTC drugs > Inorganic and organic chemicals > Bifidobacterium
  Risk category of Japanese OTC drugs > Third-class OTC drugs > Inorganic and organic chemicals > Lacb

Comment
  Therapeutic category: 2316
  Product: D04346<JP>
  Product (mixture): D08700<JP>

Cross-references
  PubChem: 17398067
